MNXR193353: reaction in the MetaNetX namespace

Reaction: S-adenosyl-L-homocysteine (MNXM1102167) + (S-methyl-L-cysteinyl)adenylate (MNXM1132405) + H(+) (MNXM1) = S-adenosyl-L-methionine (MNXM1363767) + L-cysteinyl-5'-AMP (MNXM7232)
Mass and charge balanced.
Compounds:
- S-adenosyl-L-homocysteine (MNXM1102167; chebi:57856), C14H20N6O5S, charge 0, SMILES NC1=NC=NC2=C1N=CN2[C@@H]1O[C@H](CSCC[C@H]([NH3+])C(=O)[O-])[C@@H](O)[C@H]1O
- (S-methyl-L-cysteinyl)adenylate (MNXM1132405; metacycM:CPD-23525), C14H21N6O8PS, charge 0, SMILES CSC[C@H]([NH3+])C(=O)OP(=O)([O-])OC[C@H]1O[C@@H](N2C=NC3=C(N)N=CN=C32)[C@H](O)[C@@H]1O
- H(+) (MNXM1; mnx:PROTON), H, charge 1, SMILES [H+]
- S-adenosyl-L-methionine (MNXM1363767; chebi:59789), C15H23N6O5S, charge 1, SMILES C[S+](CC[C@H]([NH3+])C(=O)[O-])C[C@H]1O[C@@H](N2C=NC3=C2N=CN=C3N)[C@H](O)[C@@H]1O
- L-cysteinyl-5'-AMP (MNXM7232; chebi:144924), C13H19N6O8PS, charge 0, SMILES NC1=NC=NC2=C1N=CN2[C@@H]1O[C@H](COP(=O)([O-])OC(=O)[C@@H]([NH3+])CS)[C@@H](O)[C@H]1O
EC numbers: 2.1.1

The same reaction in each source database:
- MetaCyc RXN-21712: S-adenosyl-L-methionine + (L-cysteinyl)adenylate => (S-methyl-L-cysteinyl)adenylate + S-adenosyl-L-homocysteine + H+
